Caption: A schematic illustration of the proposed effects of SrRn on MDPs. SrRn releases Sr2+ ions entering the cytoplasm through the CaSR, and then activates the PI3K/AKT signaling pathway to promote proliferation and odonto-/osteogenic differentiation of MDPs.
Paper: Strontium ranelate promotes odonto-/osteogenic differentiation/mineralization of dental papillae cells in vitro and mineralized tissue formation of the dental pulp in vivo. Alamuddin Bakhit, et al. Sci Rep. 2018;8:9224. PMC6003917, F6
Pathway figure: Schematic illustration of the proposed effects of SrRn on MDPs
